# TRH
Type: peptide, approved drug

Targets:
- TRH1 receptor [Trhr] (agonist, full agonist; pKi 7.4; rat; PMID 8592728)
- TRH2 receptor [Mlnr] (agonist, full agonist; pKi 7.4; rat; PMID 8592728)